microRNA: hsa-miR-6506-5p
Species: Mus musculus
Database: miRTarBase
Content: experimentally tested microRNA to target interactions; genes are those of the organism named

Weak evidence from HITS-CLIP聽, PMID 24038734 (1):
- Fam120c (family with sequence similarity 120, member C)
